Sulfo-TAL and Sulfo-TK pathways
Advances in microbial sulfoquinovose catabolism. Yiwei Chen, et al. Front Microbiol. 2026 Jan 27;17(NA). PMC12890257, F4

The Sulfo-TAL and Sulfo-TK pathways. (A) The sulfo-TAL pathway is designated by its key enayme transaldolase, and it was identified in Bacillus megaterium DSM 1804 and Bacillus aryabhattai. (B) The sulfo-TK pathway is named by its key transketolase, and it was identified in Clostridium sp. MSTE9. SE, 4-deoxy-4-sulfoerythrose; SEu, 4-deoxy-4-sulfoerythrulose; SA, sulfoacetaldehyde

Candidate Homo sapiens genes, from OCR of the figure and alias matching: DHPS, SLA, SF
